ZHX2 (Homo sapiens): relations recorded in Comparative Toxicogenomics Database
Gene-to-gene relations here were derived automatically, often by joining two papers through a shared chemical. They need not mean that one gene acts on the other.

ZHX2 has its expression controlled by NOG [PMID 27188386].
ZHX2 has its state changed by OGA.
ZHX2 is affected by Arsenic [PMID 25304211]; Copper [PMID 20971185]; FR900359 [PMID 37730182]; Lactic Acid [PMID 30851411]; N(alpha)-methyl-L-tryptophan [PMID 31054353]; aflatoxin B1 [PMID 20106945]; aristolochic acid A [PMID 33212167]; benzo[a]pyrene [PMID 20106945, 21632981, 22316170, 26238291, 27901495, 32234424]; benzo[a]pyrene diol epoxide I [PMID 19150397]; bisphenol A [PMID 22576693, 25181051, 29275510, 30816183, 31601247, 32528016]; cadmium atom [PMID 35301059]; cannabidiol [PMID 27918106]; cisplatin [PMID 27392435]; cobalt dichloride [PMID 19376846]; cyclosporin A [PMID 20106945, 25562108]; dicrotophos [PMID 28302478]; dorsomorphin [PMID 27188386]; entinostat [PMID 26272509, 27188386]; enzyme inhibitor [PMID 23301498]; formaldehyde [PMID 20655997, 23649840]; geraniol [PMID 27683099]; methyl methanesulfonate [PMID 23649840]; methylmercury chloride [PMID 23179753, 26272509, 27188386, 28001369]; paracetamol [PMID 21420995, 33387578]; quercetin [PMID 21632981].
ZHX2 is affected by sunitinib [PMID 31533062]; thapsigargin [PMID 22378314]; trichostatin A [PMID 24935251, 26272509, 27188386]; tunicamycin [PMID 22378314]; urethane [PMID 28818685]; valproic acid [PMID 23179753, 24383497, 24935251, 25979313, 26272509, 27188386 and 2 more]; vorinostat [PMID 26272509, 27188386].